CCL11 (Homo sapiens): relations recorded in NCI Pathway Interaction Database
These relations were computed from reaction records, so a cited paper may support only one of the underlying steps.

CCL11 catalyses a step that precedes the step catalysed by SLC24A1 [PMID 1313429, 1708307, 3919143, 7683662, 7750573, 8125934 and 34 more]; SLC24A2 [PMID 1313429, 1708307, 3919143, 7683662, 7750573, 8125934 and 34 more].